MNXR175538: lactate oxidation

Reaction: (S)-lactate (MNXM1371363) + Acceptor (MNXM8975) = pyruvate (MNXM23) + a reduced two electron carrier (MNXM36)
Not balanced or not checked.
Compounds:
- (S)-lactate (MNXM1371363; chebi:16651), C3H5O3, charge -1, SMILES C[C@H](O)C(=O)[O-]
- Acceptor (MNXM8975; keggC:C00028)
- pyruvate (MNXM23; chebi:15361), C3H3O3, charge -1, SMILES CC(=O)C(=O)[O-]
- a reduced two electron carrier (MNXM36; metacycM:Donor-H2), H4*, charge 0, SMILES [H][*]([H])([H])[H]

The same reaction in each source database:
- ModelSEED rxn20011 (lactate oxidation; L-LACTDEHYDROGFMN-RXN.c): L-Lactate + Acceptor = Pyruvate + Donor-H2
- ModelSEED rxn20012 (lactate oxidation; L-LACTDEHYDROGFMN-RXN.p): L-Lactate + Acceptor = Pyruvate + Donor-H2
